ZSWIM8: pathway-derived functional interactions
Reactome functional interaction network. Organism: Homo sapiens.

- ZSWIM8 acts on [catalysis, shared input] RPS27A, UBA52, UBB, UBC.
- ZSWIM8 is acted on by [catalysis] ADRM1, PSMA1, PSMA2, PSMA3, PSMA4, PSMA5, PSMA6, PSMA7, PSMB1, PSMB2, PSMB3, PSMB4, PSMB5, PSMB6, PSMB7, PSMC1, PSMC2, PSMC3, PSMC4, PSMC5, PSMC6, PSMD1, PSMD11, PSMD12, PSMD13, PSMD14, PSMD2, PSMD3, PSMD6, PSMD7, PSMD8, SEM1.
- ZSWIM8 is functionally linked, without direction, to [same complex, shared input] ROBO3.
- ZSWIM8 is functionally linked, without direction, to [same complex] CUL2, ELOB, ELOC, RBX1.